Organism: Homo sapiens

Subunits:
Anaphase-promoting complex subunit 1 (ANAPC1, UniProt Q9H1A4). Component of the anaphase promoting complex/cyclosome (APC/C), a cell cycle-regulated E3 ubiquitin ligase that controls progression through mitosis and the G1 phase of the cell cycle. The APC/C complex acts by mediating ubiquitination and subsequent degradation of target proteins: it mainly mediates the formation of 'Lys-11'-linked polyubiquitin chains and, to a lower extent, the formation of 'Lys-48'- and 'Lys-63'-linked polyubiquitin chains.
Anaphase-promoting complex subunit 2 (ANAPC2, UniProt Q9UJX6). Together with the RING-H2 protein ANAPC11, constitutes the catalytic component of the anaphase promoting complex/cyclosome (APC/C), a cell cycle-regulated E3 ubiquitin ligase that controls progression through mitosis and the G1 phase of the cell cycle. The APC/C complex acts by mediating ubiquitination and subsequent degradation of target proteins: it mainly mediates the formation of 'Lys-11'-linked polyubiquitin chains and, to a lower extent, the formation of 'Lys-48'- and 'Lys-63'-linked polyubiquitin chains. The CDC20-APC/C complex positively regulates the formation of synaptic vesicle clustering at active zone to the presynaptic membrane in postmitotic neurons. CDC20-APC/C-induced degradation of NEUROD2 drives presynaptic differentiation.
Anaphase-promoting complex subunit 4 (ANAPC4, UniProt Q9UJX5). Component of the anaphase promoting complex/cyclosome (APC/C), a cell cycle-regulated E3 ubiquitin ligase that controls progression through mitosis and the G1 phase of the cell cycle. The APC/C complex acts by mediating ubiquitination and subsequent degradation of target proteins: it mainly mediates the formation of 'Lys-11'-linked polyubiquitin chains and, to a lower extent, the formation of 'Lys-48'- and 'Lys-63'-linked polyubiquitin chains.
Anaphase-promoting complex subunit 5 (ANAPC5, UniProt Q9UJX4). Component of the anaphase promoting complex/cyclosome (APC/C), a cell cycle-regulated E3 ubiquitin ligase that controls progression through mitosis and the G1 phase of the cell cycle. The APC/C complex acts by mediating ubiquitination and subsequent degradation of target proteins: it mainly mediates the formation of 'Lys-11'-linked polyubiquitin chains and, to a lower extent, the formation of 'Lys-48'- and 'Lys-63'-linked polyubiquitin chains.
Anaphase-promoting complex subunit 7 (ANAPC7, UniProt Q9UJX3). Component of the anaphase promoting complex/cyclosome (APC/C), a cell cycle-regulated E3 ubiquitin ligase that controls progression through mitosis and the G1 phase of the cell cycle. The APC/C complex acts by mediating ubiquitination and subsequent degradation of target proteins: it mainly mediates the formation of 'Lys-11'-linked polyubiquitin chains and, to a lower extent, the formation of 'Lys-48'- and 'Lys-63'-linked polyubiquitin chains.
Cell division cycle protein 16 homolog (CDC16, UniProt Q13042). Component of the anaphase promoting complex/cyclosome (APC/C), a cell cycle-regulated E3 ubiquitin ligase that controls progression through mitosis and the G1 phase of the cell cycle. The APC/C complex acts by mediating ubiquitination and subsequent degradation of target proteins: it mainly mediates the formation of 'Lys-11'-linked polyubiquitin chains and, to a lower extent, the formation of 'Lys-48'- and 'Lys-63'-linked polyubiquitin chains.
Cell division cycle protein 23 homolog (CDC23, UniProt Q9UJX2). Component of the anaphase promoting complex/cyclosome (APC/C), a cell cycle-regulated E3 ubiquitin ligase that controls progression through mitosis and the G1 phase of the cell cycle. The APC/C complex acts by mediating ubiquitination and subsequent degradation of target proteins: it mainly mediates the formation of 'Lys-11'-linked polyubiquitin chains and, to a lower extent, the formation of 'Lys-48'- and 'Lys-63'-linked polyubiquitin chains.
Cell division cycle protein 27 homolog (CDC27, UniProt P30260). Component of the anaphase promoting complex/cyclosome (APC/C), a cell cycle-regulated E3 ubiquitin ligase that controls progression through mitosis and the G1 phase of the cell cycle. The APC/C complex acts by mediating ubiquitination and subsequent degradation of target proteins: it mainly mediates the formation of 'Lys-11'-linked polyubiquitin chains and, to a lower extent, the formation of 'Lys-48'- and 'Lys-63'-linked polyubiquitin chains.

Enzyme or complex: Anaphase-promoting complex 1